Protein: TBCB (tubulin folding cofactor B)
Species: Homo sapiens
Database: PhosphoSitePlus regulatory sites
Protein type: Chaperone; Cytoskeletal; Motility/polarity/chemotaxis
UniProt: Q99426

Modified sites with a known effect (2):
- S65 phosphorylation: GVDDKFYsKLDQEDA | domain Ubiquitin_2 | process: cytoskeletal reorganization | PMID 15831477; 18048340
- S128 phosphorylation: VRSFLKRsKLGRYNE | process: cytoskeletal reorganization | PMID 15831477; 18048340
